# DCAF12 (DDB1 and CUL4 associated factor 12)

Organism: Drosophila melanogaster
Source: UbiBrowser, known E3 ligase substrates

E3 family: DWD

Substrates (1):
- yki (yorkie): CDK7 regulates organ size and tumor growth by safeguarding the Hippo pathway effector Yki/Yap/Taz in the nucleus.; PMID 31857346
